ITGA6-ITGB4-SHC1-GRB2 complex
Homo sapiens, CORUM

The signal transduction by the alpha6beta4 integrin is mediated by an associated tyrosine kinase and that phosphorylation of distinct sites in the beta 4 tail mediates assembly of the hemidesmosomal cytoskeleton and recruitment of Shc/Grb2.

Functions: cytoskeleton organization; signaling
Cell line: epithelium, skin
Purification: coimmunoprecipitation; pull down
Reference: PMID 7556090

Subunits (4):
- GRB2 (growth factor receptor bound protein 2): Growth factor receptor-bound protein 2
- ITGB4 (integrin subunit beta 4): Integrin beta-4
- ITGA6 (integrin subunit alpha 6): Integrin alpha-6
- SHC1 (SHC adaptor protein 1): SHC-transforming protein 1
